# avenacoside B 26-beta-D-glucohydrolase
KEGG reaction R10580

[Equation]
Avenacoside B + H2O <=> 26-Desgluco-avenacoside B + D-Glucose

[Compounds]
H2O (C00001, H2O)
D-Glucose (C00031, C6H12O6)
Avenacoside B (C08888, C57H92O28)
26-Desgluco-avenacoside B (C20707)

[Substrate-product pairs]
Avenacoside B / 26-Desgluco-avenacoside B (RC00059)
D-Glucose / Avenacoside B (RC00451)

[Enzymes]
avenacosidase (EC 3.2.1.188)

[Cross-references]
RHEA: 38914
